MNXR206494: reaction in the MetaNetX namespace

Reaction: ADP-beta-D-ribose + phosphate = alpha-D-Ribose 5-phosphate + 3 H(+) + ADP
Mass and charge balanced.
Compounds:
- ADP-beta-D-ribose (MNXM1104545; chebi:191409), C15H23N5O14P2, charge 0, SMILES NC1=C2N=CN([C@@H]3O[C@H](COP(=O)(O)OP(=O)(O)OC[C@H]4O[C@@H](O)[C@H](O)[C@@H]4O)[C@@H](O)[C@H]3O)C2=NC=N1
- phosphate (MNXM9; chebi:43474), HO4P, charge -2, SMILES [H]OP(=O)([O-])[O-]
- alpha-D-Ribose 5-phosphate (MNXM1560737; vmhM:r5p), C5H9O8P, charge -2, SMILES O=P([O-])([O-])OC[C@@H]1O[C@@H](O)[C@@H](O)[C@H]1O
- H(+) (MNXM1; mnx:PROTON), H, charge 1, SMILES [H+]
- ADP (MNXM40333; chebi:456216), C10H12N5O10P2, charge -3, SMILES NC1=NC=NC2=C1N=CN2[C@@H]1O[C@H](COP(=O)([O-])OP(=O)([O-])[O-])[C@@H](O)[C@H]1O

The same reaction in each source database:
- VMH R5PAT: h + ADP + alpha-D-Ribose 5-phosphate => hydrogenphosphate + ADPribose
